Possible Homo sapiens genes, matched automatically to the figure's text: FASN, LDHA, GLUD1, NOS2, ARG1, GLS, SLC1A5

Caption: Glucose, fatty acid, and glutamine metabolism in mitochondria during tumor development. In the Warburg effect, unlike normal differentiated cells, glucose enters the cell through GLUT1 and mainly relies on mitochondrial oxidative phosphorylation to provide energy for the cell, while most tumor cells rely on aerobic glycolysis and are eventually oxidized to lactate instead of acetyl-CoA (ac-COA). The main substrate for lipid synthesis is cytoplasmic acetyl-CoA synthesized through a series of reactions. Fatty acid oxidation (FAO) allows long-chain FA to be converted into acetyl-CoA in the mitochondria and enter the TCA cycle to generate ATP and malic enzyme-dependent NADPH. Glutamate is then converted into α-ketoglutarate (α-KG) through two different pathways and can participate in the TCA cycle as a replenishing substrate. Glutamine sequentially catalyzes the formation of arginine (Arg) through citrulline (Cit), and then continues to decompose under the action of arginase (ARG) to produce urea and ornithine (Orn), thus forming the urea cycle
Paper: Mitochondria-targeted strategies in tumor immunity. Xudong Cheng, et al. Front Immunol. 2025;16(NA). PMC12611915, F1
Pathway figure: Glucose, fatty acid, and glutamine metabolism in mitochondria during tumor development
